Data on one enzyme class from the literature (BRENDA)
Reaction and mechanism in Methanocaldococcus jannaschii: (2S)-lactyl-2-diphospho-5'-guanosine + 7,8-didemethyl-8-hydroxy-5-deazariboflavin = GMP + coenzyme F420-0 (coenzyme F420-0 is coenzyme F420 without glutamic acid) [Graupner 2002]
Natural substrates and products in Methanocaldococcus jannaschii: lactyl-2-diphospho-5'-guanosine + 7,8-didemethyl-8-hydroxy-5-deazariboflavin -> guanosine 5'-phosphate + coenzyme F420-0 (the reaction is the fourth step in the biosynthesis of coenzyme F420; product: coenzyme F420-0 is coenzyme F420 without glutamic acid) [Graupner 2002]
Substrates and products in Methanocaldococcus jannaschii: lactyl-2-diphospho-5'-adenosine + 7,8-didemethyl-8-hydroxy-5-deazariboflavin -> adenosine 5'-phosphate + coenzyme F420-0 (catalysis does not appear to proceed via a covalent intermediate; product: coenzyme F420-0 is coenzyme F420 without glutamic acid) [Graupner 2002]; lactyl-2-diphospho-5'-guanosine + 7,8-didemethyl-8-hydroxy-5-deazariboflavin -> guanosine 5'-phosphate + coenzyme F420-0 (catalysis does not appear to proceed via a covalent intermediate. Lactyl-2-diphospho-5'-guanosine is the preferred substrate. The substrate binding site of CofD is very specific for 7,8-didemethyl-8-hydroxy-5-deazariboflavin; product: coenzyme F420-0 is coenzyme F420 without glutamic acid) [Graupner 2002]; to a lesser extent CofD also catalyzes a number of additional reactions that include the formation of 7,8-didemethyl-8-hydroxy-5-deazariboflavin 5'-phosphate, when the enzyme is incubated with 7,8-didemethyl-8-hydroxy-5-deazariboflavin and GDP, GTP, diphosphate, or tripolyphosphate, and the hydrolysis of F420-0 (F420 without glutamic acids) to 7,8-didemethyl-8-hydroxy-5-deazariboflavin [Graupner 2002]
Metals and ions in Methanocaldococcus jannaschii: Mg2+ (isolated CofD enzyme is not activated by the addition of 0-4 mM MgCl2. The inactivation by EDTA can be completely reversed by the addition of excess Mg2+ but not by the addition of Zn2+ or Mn2+) [Graupner 2002]
Inhibitors (-) in Methanocaldococcus jannaschii: EDTA [Graupner 2002]
KM in Methanocaldococcus jannaschii: 0.017 mM for lactyl-2-diphospho-5'-guanosine (pH 7.0, 37°C) [Graupner 2002]; 0.032 mM for 7,8-didemethyl-8-hydroxy-5-deazariboflavin (pH 7.0, 37°C) [Graupner 2002]; 0.515 mM for lactyl-2-diphospho-5'-adenosine (pH 7.0, 37°C) [Graupner 2002]
Specific activity in Methanocaldococcus jannaschii: 0.36 µmol/min/mg [Graupner 2002]
Variants in Methanocaldococcus jannaschii: S211A (mutant enzyme has the same specific activity as the wild type enzyme) [Graupner 2002]
Subunits in Methanocaldococcus jannaschii: dimer (2 * 34400, SDS-PAGE) [Graupner 2002]
Molecular weight in Methanocaldococcus jannaschii: 34400 Da (2 * 34400, SDS-PAGE) [Graupner 2002]; 66700 Da (gel filtration) [Graupner 2002]
pH optimum in Methanocaldococcus jannaschii: 7 (assay at) [Graupner 2002]
Temperature optimum in Methanocaldococcus jannaschii: 37 °C (assay at) [Graupner 2002]
Thermal stability in Methanocaldococcus jannaschii: 80 °C (24 h, completely stable) [Graupner 2002]; 110 °C (30 min, complete inactivation) [Graupner 2002]
Cloning in Methanocaldococcus jannaschii: expression in Escherichia coli [Graupner 2002]
Purification in Methanocaldococcus jannaschii: recombinant enzyme [Graupner 2002]
Natural substrates and products in Methanosarcina mazei: lactyl-2-diphospho-5'-guanosine + 7,8-didemethyl-8-hydroxy-5-deazariboflavin -> guanosine 5'-phosphate + coenzyme F420-0 (the reaction is the fourth step in the biosynthesis of coenzyme F420; product: coenzyme F420-0 is coenzyme F420 without glutamic acid) [Forouhar 2008]
Specific activity in Methanosarcina mazei: CofD activity is measured in a coupled assay with lactylphosphate guanylyltransferase (CofC, MJ1117), which produces lactyl-2-diphospho-5'-guanosine from 2-phospho-L-lactate and GTP. The reaction mixture contains 50 mM TES (pH 7.5), 0.1 mM GTP, 10 mM 2-phospho-L-lactate, 0.4 mM 7,8-didemethyl-8-hydroxy-5-deazariboflavin, 2 mM MnCl2, 0.01 mg of CofC, and 0.00040.0006 mg of CofD. The enzyme system is inhibited by high concentrations of GMP. Therefore, 2 mM phosphoenolpyruvate and 1 unit of pyruvate kinase are also included in the reaction mixture to regenerate GTP from GMP [Forouhar 2008]
Crystal structure in Methanosarcina mazei: crystal structures of the CofD enzyme, in its free form at 3.1 A resolution, in a ternary complex with 7,8-didemethyl-8-hydroxy-5-deazaflavin and phosphate at 2.5 A resolution, and in a ternary complex with 7,8-didemethyl-8-hydroxy-5-deazaflavin and GDP at 3.0 A resolution [Forouhar 2008]
Cloning in Methanosarcina mazei: expression in Escherichia coli [Forouhar 2008]

Enzyme: EC 2.7.8.28: 2-phospho-L-lactate transferase.
MetaCyc pathways: 3PG-factor 420 biosynthesis; factor 420 biosynthesis I (archaea); factor 420 biosynthesis II (mycobacteria)
BRENDA pathways: factor 420 biosynthesis
KEGG pathways: Methane metabolism; Microbial metabolism in diverse environments
Protein in Methanocaldococcus jannaschii: cofD (Q58653) [Graupner 2002]
Names used in Methanocaldococcus jannaschii: 2-phospho-L-lactate transferase [Graupner 2002]; CofD [Graupner 2002]; lactyl-2-diphospho-(5')guanosine:7,8-didemethyl-8-hydroxy-5-deazariboflavin 2-phospho-L-lactate transferase [Graupner 2002]; lactyl-2-diphospho-(5')guanosine:Fo 2-phospho-L-lactate transferase [Graupner 2002]; LPPG:7,8-didemethyl-8-hydroxy-5-deazariboflavin 2-phospho-L-lactate transferase [Graupner 2002]; LPPG:Fo 2-phospho-L-lactate transferase [Graupner 2002]; MJ1256 [Graupner 2002]
Protein in Methanosarcina mazei: cofD (Q8PVT6) [Forouhar 2008]
Names used in Methanosarcina mazei: 2-phospho-L-lactate transferase [Forouhar 2008]; CofD [Forouhar 2008]

References:
[Graupner 2002] Graupner, M.; Xu, H.; White, R.H. Characterization of the 2-phospho-L-lactate transferase enzyme involved in coenzyme F(420) biosynthesis in Methanococcus jannaschii (2002), Biochemistry, 41, 3754-3761.
[Forouhar 2008] Forouhar, F.; Abashidze, M.; Xu, H.; Grochowski, L.L.; Seetharaman, J.; Hussain, M.; Kuzin, A.; Chen, Y.; Zhou, W.; Xiao, R.; Acton, T.B.; Montelione, G.T.; Galinier, A.; White, R.H.; Tong, L. Molecular insights into the biosynthesis of the F420 coenzyme (2008), J. Biol. Chem., 283, 11832-11840.